Automatic matches of the figure's words to Homo sapiens gene names (unchecked): IL1B, TNF, NLRP3, TLR8, TLR7, TLR3, CASP1, MYD88, IRF3, IRF7

Caption: Toll-like receptors (TLRs) 3 and TLR 7/8 recognize SARS-CoV-2 RNA and initiate the inflammatory cascade via type I and type II IFN gene expression and NF-κB nuclear translocation [,]. Via NF-κB, the expression of multiple pro-inflammatory genes is stimulated, including pro-IL-1β, pro-IL-18, TNF and IL-6 []. The virus is also recognized by cytoplasmic NLRP3, which forms, together with ASC and caspase-1 (Casp-1), the inflammasome complex that will cleave and release mature forms of IL-1β and IL-18 []. The cytokines IL-1β, IL-18 and TNF bind to specific receptors and promote further NF-κB nuclear translocation and phosphorylation of p38 MAPK, which will lead to great expression of pro-inflammatory cytokines and chemokines [,]. IL-6, an important player in COVID-19, binds IL-6R and gp130 receptors to activate JAK/STAT-3 pathway and then contribute to the CRS observed in COVID-19 patients [].
Paper: Correction: Unpuzzling COVID-19: tissue-related signaling pathways associated with SARS-CoV-2 infection and transmission. Clin Sci (Lond). 2020 Sep;134(17):2315-2317. PMC7484393, F3
Pathway figure: Correction: Unpuzzling COVID-19: tissue-related signaling pathways associated with SARS-CoV-2 infection and transmission
